Reaction class: C1x-C4a:O2x+*-*+O4a:C1x-C1b; C1y-C4a:N4y-*:C1x+O2x-C1b+O4a; O2x-O4a:C1x-*:C1y-C4a
KEGG reaction class RC02297 (atom-type changes at the reaction centre, the different atoms and the matched atoms)

## Substrate-product pairs
  Tegafur / Succinic aldehyde

## Reactions
  Tegafur + [Reduced NADPH---hemoprotein reductase] + Oxygen <=> 5-FU + Succinic aldehyde + [Oxidized NADPH---hemoprotein reductase] + H2O (R08225)

## Orthologs
  cytochrome P450 family 2 subfamily A6 [EC:1.14.14.-] (K17683)
